Reaction: S-adenosyl-L-homocysteine + H(+) + an N1-methylguanine9 in tRNA = a guanine9 in tRNA + S-adenosyl-L-methionine
Mass and charge balanced.
Compounds:
- S-adenosyl-L-homocysteine (MNXM1102167; chebi:57856), C14H20N6O5S, charge 0, SMILES NC1=NC=NC2=C1N=CN2[C@@H]1O[C@H](CSCC[C@H]([NH3+])C(=O)[O-])[C@@H](O)[C@H]1O
- H(+) (MNXM1; mnx:PROTON), H, charge 1, SMILES [H+]
- an N1-methylguanine9 in tRNA (MNXM22227; metacycM:tRNA-Containing-N1-Methylguanine-9), C11H13N5O11P2*2, charge -2, SMILES [*]OP(=O)([O-])OC[C@H]1O[C@@H](N2C=NC3=C2N=C(N)N(C)C3=O)[C@H](O)[C@@H]1OP(=O)([O-])O[*]
- a guanine9 in tRNA (MNXM11739; metacycM:Guanine9-in-tRNA), C10H11N5O11P2*2, charge -2, SMILES [*]OP(=O)([O-])OC[C@H]1O[C@@H](N2C=NC3=C2N=C(N)NC3=O)[C@H](O)[C@@H]1OP(=O)([O-])O[*]
- S-adenosyl-L-methionine (MNXM1363767; chebi:59789), C15H23N6O5S, charge 1, SMILES C[S+](CC[C@H]([NH3+])C(=O)[O-])C[C@H]1O[C@@H](N2C=NC3=C2N=CN=C3N)[C@H](O)[C@@H]1O

The same reaction in each source database:
- MetaCyc: S-adenosyl-L-methionine + a guanine9 in tRNA => an N1-methylguanine9 in tRNA + S-adenosyl-L-homocysteine + H+
- ModelSEED: S-Adenosyl-L-methionine + Guanine9-in-tRNA = S-Adenosyl-homocysteine + H+ + tRNA-Containing-N1-Methylguanine-9

Names: S-adenosyl-L-methionine:tRNA (guanine9-N1)-methyltransferase; RXN-12459.c; Trm10p (ambiguous); tRNA (guanine-N(1)-)-methyltransferase; tRNA (guanine9-N1)-methyltransferase; tRNA m1G9 MTase; tRNA m1G9-methyltransferase; tRNA(m1G9/m1A9)-methyltransferase; tRNA(m1G9/m1A9)MTase; tRNA (guanine(9)-N(1))-methyltransferase
EC numbers: 2.1.1.221 (tRNA (guanine(9)-N(1))-methyltransferase)
Source identifiers: MetaCyc RXN-12459, ModelSEED rxn22922
MetaNetX MNXR117571
